A glycan

Properties
  Mass: 1315.2
  Composition: (Gal)1 (GalNAc)1 (GlcNAc)1 (LFuc)1 (Neu5Ac)2

This glycan is (Gal)1 (GalNAc)1 (GlcNAc)1 (LFuc)1 (Neu5Ac)2.
KEGG glycan G05618

Cross-references
  CCSD
  GlyTouCan: G66162WI
  JCGGDB: JCGG-STR011793

References
  Capon C et al. Sd(a)-antigen-like structures carried on core 3 are prominent features of glycans from the mucin of normal human descending colon. Biochem J 358:657-64 (2001) PMID:11577689
